Glyoxylate and dicarboxylate metabolism in Papiliotrema laurentii
Subsystem of papla-GEM, a genome-scale metabolic model of Papiliotrema laurentii. It holds 26 reactions and 29 genes.

reaction | equation | compartment | EC | gene rule | PMID
acetyl-CoA C-acetyltransferase | 2 acetyl-CoA => acetoacetyl-CoA + CoA | cytoplasm | 2.3.1.9 | PAPLA_00899 or PAPLA_01492 or PAPLA_01644 | -
catalase | 2 hydrogen peroxide => 2 H2O + oxygen | cytoplasm | 1.11.1.6 | PAPLA_01929 or PAPLA_03509 | -
catalase | 2 hydrogen peroxide => 2 H2O + oxygen | peroxisome | 1.11.1.6 | PAPLA_01929 or PAPLA_03509 or PAPLA_04772 | -
citrate to cis-aconitate(3-), cytoplasmic | citrate <=> cis-aconitate + H2O | cytoplasm | 4.2.1.3 | PAPLA_03150 or PAPLA_05623 | -
cis-aconitate(3-) to isocitrate | cis-aconitate + H2O <=> isocitrate | cytoplasm | 4.2.1.3 | PAPLA_03150 or PAPLA_05623 | -
isocitrate lyase | isocitrate => glyoxylate + succinate | cytoplasm | 4.1.3.1, 4.1.3.30 | PAPLA_01703 | -
alanine glyoxylate aminotransferase | glyoxylate + L-alanine => L-glycine + pyruvate | cytoplasm | 2.6.1.44 | PAPLA_04226 | -
glycine hydroxymethyltransferase | L-serine + THF <=> 5,10-methylenetetrahydrofolate + H2O + L-glycine | cytoplasm | 2.1.2.1 | PAPLA_01106 | -
glutamine synthetase | ammonium + ATP + L-glutamate => ADP + H+ + L-glutamine + phosphate | cytoplasm | 6.3.1.2 | PAPLA_01645 | -
glycine hydroxymethyltransferase | L-serine + THF <=> 5,10-methylenetetrahydrofolate + H2O + L-glycine | mitochondrion | 2.1.2.1 | PAPLA_01106 | -
malate dehydrogenase | (S)-malate + NAD <=> H+ + NADH + oxaloacetate | mitochondrion | 1.1.1.37 | PAPLA_04948 or PAPLA_04982 | -
2-methylcitrate synthase | H2O + oxaloacetate + propionyl-CoA => 2-methylcitrate + CoA + H+ | mitochondrion | 2.3.3.1 | PAPLA_04605 | -
citrate synthase | acetyl-CoA + H2O + oxaloacetate => citrate + CoA + H+ | mitochondrion | 2.3.3.1 | PAPLA_04605 | -
citrate to cis-aconitate(3-) | citrate <=> cis-aconitate + H2O | mitochondrion | 4.2.1.3 | PAPLA_03150 or PAPLA_05623 | -
cis-aconitate(3-) to isocitrate | cis-aconitate + H2O <=> isocitrate | mitochondrion | 4.2.1.3 | PAPLA_03150 or PAPLA_05623 | -
malate dehydrogenase, cytoplasmic | (S)-malate + NAD <=> H+ + NADH + oxaloacetate | cytoplasm | 1.1.1.37 | PAPLA_04948 or PAPLA_04982 | -
methylisocitrate lyase | (2S,3R)-3-hydroxybutane-1,2,3-tricarboxylic acid => pyruvate + succinate | mitochondrion | 4.1.3.30 | PAPLA_01703 | -
pyruvate dehydrogenase | CoA + NAD + pyruvate => acetyl-CoA + CO2 + NADH | mitochondrion | 1.2.4.1, 1.8.1.4, 2.3.1.12 | PAPLA_04542 or (PAPLA_04816 and PAPLA_02580 and PAPLA_02484 and PAPLA_00369 and PAPLA_00369) or PAPLA_02883 | -
acetyl-CoA C-acetyltransferase | 2 acetyl-CoA => acetoacetyl-CoA + CoA | mitochondrion | 2.3.1.9 | PAPLA_00899 or PAPLA_01492 or PAPLA_01644 | -
formate dehydrogenase | formate + NAD => CO2 + NADH | cytoplasm | 1.2.1.2 | PAPLA_02740 or PAPLA_05404 or PAPLA_05849 | -
malate synthase | acetyl-CoA + glyoxylate + H2O => (S)-malate + CoA + H+ | peroxisome | 2.3.3.9 | - | -
malate dehydrogenase, peroxisomal | (S)-malate + NAD <=> H+ + NADH + oxaloacetate | peroxisome | 1.1.1.37 | PAPLA_04948 or PAPLA_04982 | -
tetrahydrofolate aminomethyltransferase | 5,10-methenyl-THF + H2O => 5-formyltetrahydrofolic acid + H+ | mitochondrion | 1.4.4.2, 1.8.1.4, 2.1.2.10 | PAPLA_06127 and PAPLA_02484 and PAPLA_00539 | -
glycine-cleavage complex (lipoamide) | dihydrolipoamide + NAD => H+ + lipoamide + NADH | mitochondrion | 1.2.4.2, 1.4.4.2, 1.8.1.4, 2.1.2.10, 2.3.1.61 | (PAPLA_03685 and PAPLA_02484 and PAPLA_01932) or PAPLA_03721 or (PAPLA_03685 and PAPLA_02484 and PAPLA_01932) or PAPLA_03721 or PAPLA_01932 or PAPLA_03721 | -
oxoglutarate dehydrogenase (lipoamide) | 2-oxoglutarate + H+ + lipoamide => CO2 + S(8)-succinyldihydrolipoamide | mitochondrion | 1.2.4.2, 1.8.1.4, 2.3.1.61 | (PAPLA_03685 and PAPLA_02484 and PAPLA_01932) or PAPLA_03721 | -
oxoglutarate dehydrogenase (dihydrolipoamide S-succinyltransferase) | CoA + S(8)-succinyldihydrolipoamide => dihydrolipoamide + succinyl-CoA | mitochondrion | 1.2.4.2, 1.8.1.4, 2.3.1.61 | (PAPLA_03685 and PAPLA_02484 and PAPLA_01932) or PAPLA_03721 | -

Genes: PAPLA_04605, PAPLA_00899, PAPLA_01492, PAPLA_01644, PAPLA_04226, PAPLA_01929, PAPLA_03509, PAPLA_04772, PAPLA_03150, PAPLA_05623, PAPLA_01645, PAPLA_01106, PAPLA_03685, PAPLA_02484, PAPLA_01932, PAPLA_03721, PAPLA_01703, PAPLA_04948, PAPLA_04982, PAPLA_04542, PAPLA_04816, PAPLA_02580, PAPLA_00369, PAPLA_02883, PAPLA_02740, PAPLA_05404, PAPLA_05849, PAPLA_06127, PAPLA_00539